Published model iCR744: Alanine and Aspartate Metabolism
Organism: an organism that the file does not name
6 reactions and 9 genes.
The model file names no subsystems; reactions are grouped by the subsystem or pathway that their identifiers have in BiGG, VMH, KEGG or MetaCyc, so a group may be only a fragment of its pathway.

- akg + ala-L <=> glu-L + pyr in the cytoplasm. L-alanine transaminase (EC 2.6.1.2), encoded by Rfer_1911.
- ala-D + fad + h2o => fadh2 + nh4 + pyr in the cytoplasm. D-Amino acid dehydrogenase (EC 1.4.99.1), encoded by Rfer_1987.
- 2 ala-D + atp <=> adp + alaala + h + pi in the cytoplasm. D-alanine-D-alanine ligase (reversible), encoded by Rfer_3423.
- asn-L + h2o => asp-L + nh4 in the cytoplasm. L-asparaginase (EC 3.5.1.1, 3.5.1.38, 3.5.5.4), encoded by Rfer_2993 or Rfer_3101.
- asp-L + atp + gln-L + h2o => amp + asn-L + glu-L + h + ppi in the cytoplasm. asparagine synthase (glutamine-hydrolysing) (EC 6.3.5.4), encoded by Rfer_0669 or Rfer_3652 or Rfer_0671.
- asp-L => fum + nh4 in the cytoplasm. L-aspartase (EC 4.3.1.1), encoded by Rfer_3846.